Inwardly rectifying K+ channels

Organism: Homo sapiens
Source: Reactome R-HSA-1296065; GO: potassium ion transmembrane transport (GO:0071805)

Inwardly rectifying K+ channels (Kir channels) show an inward rather than outward (like the voltage gated K+ channels) flow of K+ thereby contributing to maintenance of resting membrane potential and regulation of action potential in excitable tissue. Kir channels are found in a variety of cell types such as cardiac myocytes, neurons, blood cells, osteoblasts, glial cells, epithelial cells, and oocytes. Kir channels can be functionally divided into ATP sensitive K+ channels (Kir 6.1 and Kir 6.2), classical kir channels (Kir 2.1, 2.2, 2.3, 2.4, 5.1) G protein gated K+ channels (Kir 3.1, 3.2, 3.3, 3.4) and K+ transport channels (Kir1.1, 7.1, 4.2, 4.1).
Evidence (PubMed): 20086079, 18691387, 18087715

Parent pathway: Potassium Channels
Child pathways:
- G protein gated Potassium channels
- ATP sensitive Potassium channels
- Potassium transport channels
- Classical Kir channels

Genes (sub-pathways included) (35): ABCC8, ABCC9, GABBR1, GABBR2, GNB1, GNB2, GNB3, GNB4, GNB5, GNG10, GNG11, GNG12, GNG13, GNG2, GNG3, GNG4, GNG5, GNG7, GNG8, GNGT1, GNGT2, KCNJ1, KCNJ10, KCNJ11, KCNJ12, KCNJ14, KCNJ15, KCNJ16, KCNJ2, KCNJ3, KCNJ4, KCNJ5, KCNJ6, KCNJ8, KCNJ9